Sodium hypochloride (cpd30696) in ModelSEED biochemistry

Formed in:
- Sodium hypochloride [inside] <=> Sodium hypochloride [outside] (rxn39204)